Members of one enzyme class:

- beta-galactoside alpha-(2,6)-sialyltransferase. a beta-D-galactoside + CMP-N-acetyl-beta-neuraminate = an N-acetyl-alpha-neuraminyl-(2->6)-beta-D-galactosyl derivative + CMP + H(+)
- beta-D-galactosyl-(1->3)-N-acetyl-beta-D-galactosaminide alpha-2,3-sialyltransferase. a beta-D-galactosyl-(1->3)-N-acetyl-beta-D-galactosaminyl derivative + CMP-N-acetyl-beta-neuraminate = an N-acetyl-alpha-neuraminyl-(2->3)-beta-D-galactosyl-(1->3)-N-acetyl-beta-D-galactosaminyl derivative + CMP + H(+)
- alpha-N-acetylgalactosaminide alpha-2,6-sialyltransferase. a beta-D-galactosyl-(1->3)-N-acetyl-alpha-D-galactosaminyl derivative + CMP-N-acetyl-beta-neuraminate = a beta-D-galactosyl-(1->3)-[N-acetyl-alpha-neuraminyl-(2->6)]-N-acetyl-alpha-D-galactosaminyl derivative + CMP + H(+)
- beta-galactoside alpha-2,3-sialyltransferase. a beta-D-galactosyl-(1->3)-N-acetyl-alpha-D-galactosaminyl derivative + CMP-N-acetyl-beta-neuraminate = an N-acetyl-alpha-neuraminyl-(2->3)-beta-D-galactosyl-(1->3)-N-acetyl-alpha-D-galactosaminyl derivative + CMP + H(+)
- galactosyldiacylglycerol alpha-2,3-sialyltransferase. a 1,2-diacyl-3-O-(beta-D-galactosyl)-sn-glycerol + CMP-N-acetyl-beta-neuraminate = a 1,2-diacyl-3-[3-(N-acetyl-alpha-D-neuraminyl)-beta-D-galactosyl]-sn-glycerol + CMP + H(+)
- N-acetyllactosaminide alpha-2,3-sialyltransferase. a beta-D-galactosyl-(1->4)-N-acetyl-beta-D-glucosaminyl derivative + CMP-N-acetyl-beta-neuraminate = an N-acetyl-alpha-neuraminyl-(2->3)-beta-D-galactosyl-(1->4)-N-acetyl-beta-D-glucosaminyl derivative + CMP + H(+)
- alpha-N-acetylneuraminyl-2,3-beta-galactosyl-1,3-N-acetylgalactosaminide 6-alpha-sialyltransferase. an alpha-Neu5Ac-(2->3)-beta-D-Gal-(1->3)-D-GlcNAc derivative + CMP-N-acetyl-beta-neuraminate = an alpha-Neu5Ac-(2->3)-beta-D-Gal-(1->3)-[alpha-Neu5Ac-(2->6)]-D-GlcNAc derivative + CMP + H(+)
- alpha-N-acetylneuraminate alpha-2,8-sialyltransferase. an N-acetyl-alpha-neuraminyl-(2->3)-beta-D-galactosyl derivative + CMP-N-acetyl-beta-neuraminate = an N-acetyl-alpha-neuraminyl-(2->8)-N-acetyl-alpha-neuraminyl-(2->3)-beta-D-galactosyl derivative + CMP + H(+)
- lactosylceramide alpha-2,3-sialyltransferase. a beta-D-Gal-(1->4)-beta-D-Glc-(1<->1)-Cer(d18:1(4E)) + CMP-N-acetyl-beta-neuraminate = a ganglioside GM3 (d18:1(4E)) + CMP + H(+)
- N-acetylglucosaminide alpha-(2,6)-sialyltransferase. an N-acetyl-alpha-neuraminyl-(2->3)-beta-D-galactosyl-(1->3)-N-acetyl-beta-D-galactosaminyl derivative + CMP-N-acetyl-beta-neuraminate = an alpha-Neu5Ac-(2->3)-beta-D-Gal-(1->3)-[alpha-Neu5Ac-(2->6)]-beta-D-GalNAc derivative + CMP + H(+)

These make up enzyme class EC 2.4.3.-: Transferases > Glycosyltransferases > Sialyltransferases.
